Organism: Homo sapiens
EC: 4.3.2.2
Copies in the complex: 4

Reactions catalysed:
Adenylsuccinic acid <=> Fumaric acid + Adenosine monophosphate
SAICAR <=> Fumaric acid + AICAR

Enzyme or complex: Adenylosuccinate lyase (ADSL, UniProt P30566)